Curated chemical-gene interactions, Comparative Toxicogenomics Database
Organism: Homo sapiens

Interactions in context:
- ABCC2 protein results in increased transport of the compound (PMID 19326901)

Compound: glutathionyl 4-hydroxy-2-nonenal conjugate (MeSH C524061)
